# Succinate dehydrogenase [ubiquinone] cytochrome b small subunit A, mitochondrial (sdhd-a, UniProt Q6AZR3); also called CybS-A, Succinate dehydrogenase complex subunit D-A, Succinate-ubiquinone oxidoreductase cytochrome b small subunit A, Succinate-ubiquinone reductase membrane anchor subunit A

Organism: Saccharomyces cerevisiae S288C
General function: tricarboxylic acid cycle
Specific function: Membrane-anchoring subunit of succinate dehydrogenase (SDH) that is involved in complex II of the mitochondrial electron transport chain and is responsible for transferring electrons from succinate to ubiquinone (coenzyme Q).

## Pathways
Citric Acid Cycle (PW000952)

## Gene Ontology
Function: tricarboxylic acid cycle; mitochondrial inner membrane; mitochondrial respiratory chain complex II, succinate dehydrogenase complex (ubiquinone); ubiquinone binding; metal ion binding; heme binding; integral component of membrane